*Transport, Endoplasmic Reticular in Trypanosoma cruzi Dm28c
Subsystem of iIS312_Trypomastigote, a genome-scale metabolic model of Trypanosoma cruzi Dm28c. It holds 6 reactions.

- 1 2 Diacylglycerol L major [cytosol] <=> 1 2 Diacylglycerol L major [endoplasmic reticulum]. 12dgr LM transport, no gene assigned.
- DGMP [cytosol] <=> DGMP [endoplasmic reticulum]. Dgmp transport, no gene assigned.
- GMP [cytosol] <=> GMP [endoplasmic reticulum]. Gmp transport, no gene assigned.
- AMP C10H12N5O7P [cytosol] <=> AMP [endoplasmic reticulum]. AMP transporter, endoplasmic reticulum, no gene assigned. MetaNetX MNXR95830.
- Phosphatidyl 1D myo inositol L major [cytosol] <=> Phosphatidyl 1D myo inositol L major [endoplasmic reticulum]. Phosphatidyl-1D-myo-insoitol transport, no gene assigned.
- DGDP [cytosol] <=> DGDP [endoplasmic reticulum]. Dgdp transport, no gene assigned.